Organism: Corynebacterium efficiens YS-314
Source: RegPrecise 3
Regulator type: Transcription factor
Regulation mode: repressor, activator
Size: 19 genes in 9 operons
Method: comparative genomics reconstruction; positions are relative to the first gene's start codon

Regulated operons:
- cg0527. Site: ATAGCTTAGGCTTACCTGC at -73 (score 4.6). Genes: cg0527 (CE0466): Putative ArsR family regulatory protein.
- cg1405. Site: AGAGTGTAGGCTTACCTAT at -42 (score 4.5). Genes: cg1405 (CE1346): hypothetical protein.
- xerC. Site: GTGGGTGAGGCAAGCCTAA at -221 (score 4.4). Genes: xerC (CE1917): Tyrosine recombinase.
- cg0160. Site: GGAGCTTAGGCTAACCTTG at -49 (score 4.7). Genes: cg0160 (CE0125): Predicted membrane protein.
- cg1070. Site: TTTTGTTAGGCATCCCTTG at -42 (score 4.1). Genes: cg1070 (CE1009): Conserved hypothetical protein.
- ftn. Site: TTATGGTGCGCTAACCTTG at -56 (score 4.1). Genes: ftn (CE2420): Ferritin.
- irp1A-irp1B-irp1C-irp1D-irp1E. Site: GTTGGACACCCTAACCTAA at -57 (score 3.9). Genes: irp1A (CE0687): Predicted lipoprotein; irp1B (CE0686): Predicted iron transporter, permease protein 1; irp1C (CE0685): Predicted iron transporter, permease protein 2; irp1D (CE0684): Predicted iron transporter, ATP-binding protein; irp1E (CE0683): Predicted iron transporter, substrate-binding protein.
- feuS-feuB-feuC-feuA. Sites: AAAGGTTTGGCTAAGTTAA at -80 (score 4.8); TTTAGGTACCCTAACCTCA at -40 (score 3.9). Genes: feuS (CE0881): Petrobactin ABC transporter, substrate-binding protein; feuB (CE0882): Petrobactin ABC transporter, permease protein 1; feuC (CE0883): Petrobactin ABC transporter, permease protein 2; feuA (CE0884): Petrobactin ABC transporter, ATP-binding protein.
- sdhC-sdhA-sdhB-cg0448. Site: CGAGGTGAGGCTAGCCTAA at -130 (score 4.8). Genes: sdhC (CE0386): Succinate dehydrogenase cytochrome b subunit; sdhA (CE0387): Succinate dehydrogenase flavoprotein subunit (EC 1.3.99.1); sdhB (CE0388): Succinate dehydrogenase iron-sulfur protein (EC 1.3.99.1); cg0448 (CE0389): Conserved hypothetical protein.

Regulon: DtxR regulon
Biological process: Iron homeostasis
Effector: Iron ion, (Fe2+)
Regulator family: DtxR
Regulator locus tag: CE1812
Regulog: DtxR - Corynebacteriaceae
